A pathway in Homo sapiens.

Interactions (the order is not curated; it follows the arrows of the diagram):
1. D-Glucose => D-Sorbitol (catalysed by ALR2 (AKR1B1))
2. D-Glucose -> [Glycolysis] (dashed line)
3. D-Sorbitol => 1,5-anhydrosorbitol (dehydration reaction)
4. D-Sorbitol => 1,4-anhydrosorbitol (Main reaction; dehydration reaction)
5. D-Sorbitol => 1,4,3,6-dianhydrosorbitol (dehydration reaction)
6. D-Sorbitol => D-Fructose (catalysed by SORD)
7. 1,4-anhydrosorbitol => Isosorbid (dehydration reaction)
8. D-Fructose => Fructose 1-phosphate (catalysed by Fructokinase (KHK))
9. Fructose 1-phosphate => Dihydroxyacetone phosphate
10. Fructose 1-phosphate => Glyceraldehyde (catalysed by ALDOB)
11. Dihydroxyacetone phosphate => D-Glyceraldehyde 3-phosphate
12. D-Glyceraldehyde 3-phosphate -> [Glycolysis] (dashed line)
13. Glyceraldehyde => D-Glyceraldehyde 3-phosphate

Genes and proteins (4): KHK, ALDOB, AKR1B1, SORD

Metabolites: D-Sorbitol, D-Glucose, D-Fructose, Dihydroxyacetone phosphate, Glyceraldehyde, 1,5-anhydrosorbitol, Fructose 1-phosphate, D-Glyceraldehyde 3-phosphate, 1,4-anhydrosorbitol, 1,4,3,6-dianhydrosorbitol, Isosorbid

This is the pathway: Polyol pathway
Homo sapiens pathway, WikiPathways WP690
Classified as: diabetes mellitus; kidney disease pathway; glucose utilization pathway; polyol pathway; glucose oxidation pathway

When glucose is unused, it is metabolized via the polyol pathway. This pathway consists of two main enzymatic steps. First, glucose is reduced to sorbitol by aldose reductase. In this step, NADPH is oxidized to NADP+. The next step is the oxidation of sorbitol to D-fructose by sorbitol dehydrogenase.
Fructose can then be phosphorylated by fructokinase and subsequently be metabolized via dihydroxyacetone phosphate or glyceraldehyde to D-glyceraldehyde 3-phosphate, which can be used as a substrate in the process of glycolysis.
The sorbitol pathway plays a role in diabetic renal complications because aldose reductase metabolizes the excess of glucose to toxic metabolites that induce hyperfiltration and glomerular dysfunction.

Linked pathways: Glycolysis
Notes on components:
- 1,4-anhydrosorbitol: Main reaction product
References:
- Dunlop M (2000) Aldose reductase and the role of the polyol pathway in diabetic nephropathy. Kidney Int Suppl. PMID 10997684
- Tolan DR (1995) Molecular basis of hereditary fructose intolerance: mutations and polymorphisms in the human aldolase B gene. Hum Mutat. PMID 8535439
- Brownlee M (2001) Biochemistry and molecular cell biology of diabetic complications. Nature. PMID 11742414